iG2583_1286: Unassigned
Organism: Escherichia coli O55:H7 str. CB9615
27 reactions and 34 genes.

1. Aconitate isomerase (spontaneous), EC 5.3.3.7
   Trans-Aconitate <=> Cis-Aconitate  (cytosol)
   Genes: none (spontaneous)
   Rhea 17266, 17268; KEGG R02244; MetaNetX MNXR95382

2. Trans-aconitate methyltransferase, EC 2.1.1.144
   Trans-Aconitate + S-Adenosyl-L-methionine => E-3-carboxy-2-pentenedioate 6-methyl ester + S-Adenosyl-L-homocysteine  (cytosol)
   Genes: tam
   Rhea 14971, 14970; KEGG R05763; MetaNetX MNXR95383

3. Apolipoprotein N-acyltransferase (phosphatidylethanolamine, periplasm)
   Applipoprotein + Phosphatidylethanolamine (dihexadecanoyl, n-C16:0) => 2-Acyl-sn-glycero-3-phosphoethanolamine (n-C16:0) + Lipoprotein  (periplasm)
   Genes: lnt and lpp
   MetaNetX MNXR95782

4. Apolipoprotein N-acyltransferase (phosphatidylglycerol, periplasm)
   Applipoprotein + Phosphatidylglycerol (dihexadecanoyl, n-C16:0) => 2-Acyl-sn-glycero-3-phosphoglycerol (n-C16:0) + Lipoprotein  (periplasm)
   Genes: lnt and lpp
   MetaNetX MNXR95784

5. Carbamate kinase, EC 2.7.2.2
   ATP + CO2 + Ammonium <=> ADP + Carbamoyl phosphate + 2 H+  (cytosol)
   Genes: ybcF or yahI or yqeA
   Rhea 10154, 10152; KEGG R00150; MetaNetX MNXR96482

6. Choline dehydrogenase, EC 1.1.1.1
   Choline + NAD+ => Betaine aldehyde + H+ + NADH  (cytosol)
   Genes: betA
   Rhea 33054, 33052; KEGG R08557; MetaNetX MNXR96697

7. Betaine-aldehyde dehydrogenase, EC 1.2.1.8
   Betaine aldehyde + H2O + NAD+ => Glycine betaine + 2 H+ + NADH  (cytosol)
   Genes: betB
   Rhea 15305, 15306; KEGG R02565; MetaNetX MNXR96237

8. Betaine-aldehyde dehydrogenase, EC 1.2.1.8
   Betaine aldehyde + H2O + NADP+ => Glycine betaine + 2 H+ + NADPH  (cytosol)
   Genes: betB
   Rhea 30070, 30069; KEGG R02566; MetaNetX MNXR96238

9. Cyanide sulfurtransferase, EC 2.8.1.1
   Hydrogen cyanide + Thiosulfate => H+ + Sulfite + Thiocyanate  (cytosol)
   Genes: glpE
   Rhea 16883, 16884; KEGG R01931; MetaNetX MNXR138187

10. DsbA protein reoxidation reaction (aerobic)
   Periplasmic protein disulfide isomerase I (reduced) [periplasm] + Ubiquinone-8 [cytosol] => Periplasmic protein disulfide isomerase I (oxidized) [periplasm] + Ubiquinol-8 [cytosol]
   Genes: dsbA and dsbB
   MetaNetX MNXR97791

11. DsbA protein reoxidation reaction (anaerobic)
   Periplasmic protein disulfide isomerase I (reduced) [periplasm] + Menaquinone 8 [cytosol] => Periplasmic protein disulfide isomerase I (oxidized) [periplasm] + Menaquinol 8 [cytosol]
   Genes: dsbA and dsbB
   MetaNetX MNXR97792

12. DsbC:glutathione thiotransferase
   Protein disulfide isomerase II (oxidized) + 2 Reduced glutathione => Protein disulfide isomerase II (reduced) + Oxidized glutathione  (periplasm)
   Genes: dsbC
   MetaNetX MNXR97793

13. DsbD reductase
   Fused thiol:disulfide interchange protein (oxidized) + Reduced thioredoxin => Fused thiol:disulfide interchange protein (reduced) + Oxidized thioredoxin  (cytosol)
   Genes: (dipZ and trxC) or (dipZ and trxA)
   MetaNetX MNXR97794

14. DsbG:glutathione thiotransferase
   Periplasmic disulfide isomerase/thiol-disulphide oxidase (oxidized) + 2 Reduced glutathione => Periplasmic disulfide isomerase/thiol-disulphide oxidase (reduced) + Oxidized glutathione  (periplasm)
   Genes: dsbG
   MetaNetX MNXR97795

15. Catalase, EC 1.11.1.21, 1.11.1.6
   2 Hydrogen peroxide => 2 H2O + O2  (cytosol)
   Genes: katE or katG
   Rhea 20309, 20310; KEGG R00009; MetaNetX MNXR96455 Closed in the default model.

16. Glutaredoxin reductase, EC 1.8.4.2
   Glutaredoxin (oxidized) + 2 Reduced glutathione => Glutaredoxin (reduced) + Oxidized glutathione  (cytosol)
   Genes: grxB or grxC or grxD or grxA
   MetaNetX MNXR100431

17. Glutathione peridoxase, EC 1.11.1.9
   2 Reduced glutathione + Hydrogen peroxide => Oxidized glutathione + 2 H2O  (cytosol)
   Genes: btuE
   Rhea 16833, 16836; KEGG R00274; MetaNetX MNXR100446

18. Flavodoxin reductase (NADPH)
   2 Flavodoxin semi oxidized + NADPH => 2 Flavodoxin reduced + H+ + NADP+  (cytosol)
   Genes: (fldA and fpr) or (fldB and fpr)
   MetaNetX MNXR99599

19. HCO3 equilibration reaction, EC 4.2.1.1
   CO2 + H2O <=> H+ + Bicarbonate  (cytosol)
   Genes: can or cynT
   Rhea 10749, 10748; KEGG R10092, R00132; MetaNetX MNXR100482

20. Oxamate transcarbamoylase, EC 2.1.3.5
   Oxalureate + Phosphate => Carbamoyl phosphate + Oxamate  (cytosol)
   Rhea 22986, 22985; KEGG R02937; MetaNetX MNXR102236

21. Phosphonate hydrogenase (periplasm)
   H2O + Phosphonate => Hydrogen + Phosphate  (periplasm)
   Genes: phoA
   Rhea 29453, 29454; MetaNetX MNXR103149

22. Selenophosphate synthase, EC 2.7.9.3
   ATP + H2O + Selenide => AMP + Phosphate + Selenophosphate  (cytosol)
   Genes: selD
   Rhea 18740, 18739; KEGG R03595; MetaNetX MNXR104322

23. Hydrogen peroxide reductase (thioredoxin), EC 1.11.1.15, 1.11.1.16
   Hydrogen peroxide + Reduced thioredoxin => 2 H2O + Oxidized thioredoxin  (cytosol)
   Genes: (bcp and trxA) or (bcp and trxC) or btuE
   MetaNetX MNXR104815

24. Superoxide dismutase, EC 1.15.1.1
   2 H+ + 2 Superoxide anion => Hydrogen peroxide + O2  (cytosol)
   Genes: sodA or sodB
   Rhea 20696, 20699; KEGG R00275; MetaNetX MNXR104498 Closed in the default model.

25. Superoxide dismutase, EC 1.15.1.1
   2 H+ + 2 Superoxide anion => Hydrogen peroxide + O2  (periplasm)
   Genes: sodC
   Rhea 20696, 20699; KEGG R00275; MetaNetX MNXR104498 Closed in the default model.

26. Uricase, EC 1.7.3.3
   2 H2O + O2 + Urate => Allantoin + CO2 + Hydrogen peroxide  (cytosol)
   Rhea 30654, 30652; MetaNetX MNXR105159

27. Flavodoxin reductase (NADPH), EC 1.19.1.1
   Flavodoxin (oxidized) - obsolete + H+ + NADPH => Flavodoxin (reduced) - obsolete + NADP+  (cytosol)
   Genes: (fldA and fpr) or (fldB and fpr)
   KEGG R11485; MetaNetX MNXR99598